TRIM28: pathway-derived functional interactions
Reactome functional interaction network. Organism: Homo sapiens.

TRIM28 acts on [activation, same complex, shared input] HDAC1.
TRIM28 acts on [activation] TP53.
TRIM28 acts on [catalysis, same complex, shared input] ZNF350.
TRIM28 acts on [catalysis, shared input] SUMO1, SUMO2, UBE2I.
TRIM28 acts on [expression control, same complex, shared input] H3C1.
TRIM28 acts on [expression control] ABL1, FANK1, H2BC11, HIRA, ID3, IRF2BP2, PRAME, SP5, TESC, TLE4, TOP3B, ZNF263, ZNF572.
TRIM28 inhibits (-) [inhibition, same complex, shared input] RBBP4, RBBP7.
TRIM28 inhibits (-) [inhibition] CBX1, DAXX, EED, EZH2, PML, SUZ12.
TRIM28 inhibits (-) and is acted on by [activation, inhibition, same complex] NCOR1.
TRIM28 inhibits (-) and is acted on by [activation, inhibition] E2F2, E2F3, GPS2, HDAC3, NCOR2, TBL1X, TBL1XR1.
TRIM28 is acted on by [activation, inhibition] E2F1, TFDP1, TFDP2.
TRIM28 is acted on by [activation, same complex, shared input] MYB.
TRIM28 is acted on by [activation] ATM, H2AX, MDC1, MRE11, NBN, RAD50, RNF8, TP53BP1.
TRIM28 is acted on by [expression control] E2F4.
TRIM28 is functionally linked, without direction, to [expression control, inhibition, same complex, shared input] H4C1.
TRIM28 is functionally linked, without direction, to [same complex, shared input] ATF7IP, CBX5, CHD3, CHD4, H3-3A, H3C15, HDAC2, MBD3, MTA1, MTA2, MTA3, SETDB1, ZNF45, ZNF93.
TRIM28 is functionally linked, without direction, to [same complex] MDM2, SIN3A, SKI.